Organism: Homo sapiens

Regulation collected from pathway and interaction resources:
- Signalling regulators without a cited paper, each activates [this gene product]: TRIB3 [Wang]
- hsa-miR-155-5p targets the mRNA of [this gene product] [miRTarBase, miRecords; PMID 17881434]
- Binding partners, no direction known: AATF [HPRD, SPIKE; PMID 16189514]; ABLIM1 [HPRD, InnateDB, SPIKE; PMID 16189514]; AEBP2 [HPRD, SPIKE; PMID 16189514]; AP1M1 [HPRD, HuRI, IntAct, SPIKE; PMID 16189514, 19060904, 32296183]; ATF4 [HPRD, InnateDB, IntAct, SPIKE; PMID 16189514, 25416956, 29892012, 31515488]; BARD1 [HuRI, InnateDB, IntAct; PMID 25416956, 31515488, 32296183]; BYSL [HuRI, IntAct; PMID 31515488, 32296183]; CCDC85B [HPRD, SPIKE; PMID 16189514]; CEBPE [HPRD, InnateDB, Lit-BM-17; PMID 15588942]; DPF2 [HuRI, IntAct; PMID 25416956, 32296183]; DPPA4 [HPRD, HuRI, IntAct, SPIKE; PMID 16189514, 25416956, 32296183]; FAM107A [HPRD, SPIKE; PMID 16189514, 17145710]; FAM193B [HPRD, SPIKE; PMID 16189514]; FAM50B [HuRI, IntAct, SPIKE; PMID 19060904, 31515488, 32296183]; FAM90A1 [HuRI, IntAct; PMID 25416956, 32296183]; FOSL1 [HPRD, IntAct, SPIKE; PMID 16189514, 19060904]; FXR2 [HPRD, IntAct, SPIKE; PMID 16189514, 19060904, 16713569]; GNL3L [HPRD, HuRI, IntAct, SPIKE; PMID 16189514, 31515488, 32296183]; HGS [HINT, HPRD, HuRI, IntAct, SPIKE; PMID 26871637, 16189514, 25416956, 32296183, 16713569]; IKZF5 [HPRD, SPIKE; PMID 16189514]; KRT15 [HPRD, SPIKE; PMID 16189514]; KRT18 [HPRD, SPIKE; PMID 16189514]; LENG1 [HuRI, IntAct; PMID 25416956, 31515488, 32296183]; LNX1 [HPRD, SPIKE; PMID 16189514, 16713569]; MFAP1 [HuRI, IntAct; PMID 25416956, 32296183]; NRIP1 [HPRD, IntAct, SPIKE; PMID 16189514, 19060904]; PEG10 [HINT, HuRI, IntAct; PMID 33961781, 25416956, 31515488, 32296183]; PLEKHF2 [HuRI, IntAct, SPIKE; PMID 19060904, 32296183]; POLL [HPRD, SPIKE; PMID 16189514]; PRPF31 [HINT, HuRI, IntAct; PMID 25910212, 25416956, 31515488, 32296183]
- Binding partners, no direction known: PSMA1 [HuRI, IntAct, SPIKE; PMID 19060904, 25416956, 32296183]; RAB29 [HuRI, IntAct; PMID 31515488, 32296183]; SDCBP [HuRI, IntAct; PMID 25416956, 32296183]; SH2D4A [HuRI, IntAct; PMID 25416956, 31515488, 32296183]; SMARCD1 [HPRD, HuRI, IntAct, SPIKE; PMID 16189514, 31515488, 32296183]; TASOR2 [HPRD, SPIKE; PMID 16189514, 17145710]; TBC1D7 [HuRI, IntAct; PMID 25416956, 32296183]; TLE5 [HuRI, InnateDB; PMID 25416956]; TTC23 [HuRI, IntAct; PMID 25416956, 31515488]; UTP14A [HPRD, SPIKE; PMID 16189514]; ZBTB16 [HPRD, HuRI, IntAct, SPIKE; PMID 16189514, 32296183]; ZBTB24 [HuRI, IntAct; PMID 25416956, 31515488, 32296183]; ZNF250 [HPRD, HuRI, SPIKE; PMID 16189514]; ZNF408 [HPRD, IntAct, SPIKE; PMID 16189514, 19060904]

Intercellular roles and location: intracellular

Target: LDOC1
Identifier: O95751
Protein name: Protein LDOC1